Organism: Saccharomyces cerevisiae S288C
Source: YeastPathways SGD 22.5

Reaction steps:
1. aminocarboxymuconate semialdehyde => quinolinate + H2O + H+ (spontaneous)
2. 5-phospho-α-D-ribose 1-diphosphate + quinolinate + 2 H+ => CO2 + diphosphate + β-nicotinate D-ribonucleotide (EC 2.4.2.19)
   enzyme: quinolinate phosphoribosyl transferase (decarboxylating), encoded by BNA6 (YFR047C); evidence: experimental, PMID 12062417
3. β-nicotinate D-ribonucleotide + ATP + H+ => diphosphate + nicotinate adenine dinucleotide (EC 2.7.7.18)
   enzyme: nicotinate nucleotide adenylyltransferase, encoded by NMA2 (YGR010W)
   enzyme: nicotinate nucleotide adenylyltransferase, encoded by NMA1 (YLR328W); activated by Ni2+; inhibited by Hg2+; Km β-nicotinate D-ribonucleotide 5000 µM, ATP 110 µM; evidence: experimental, PMID 3013296
4. ATP + nicotinate adenine dinucleotide + L-glutamine + H2O => H+ + L-glutamate + AMP + diphosphate + NAD+ (EC 6.3.5.1)
   enzyme: glutamine-dependent NAD synthase, encoded by QNS1 (YHR074W); evidence: experimental, PMID 4340699. Note: The glutamine-dependent NAD synthetase was purified to homogeneity from Saccharomyces cerevisiea and characterized in terms of physico-chemical and kinetic properties [PMID 4340699].

Genes (4): BNA6, NMA2, NMA1, QNS1

The pathway described above is: NAD biosynthesis from 2-amino-3-carboxymuconate semialdehyde

Identifier: PWY-5653
Pathway class: NAD Biosynthesis
Part of: L-tryptophan degradation III (eukaryotic); NAD de novo biosynthesis II (from tryptophan)
Linked pathways: aminocarboxymuconate semialdehyde -> L-tryptophan degradation to 2-amino-3-carboxymuconate semialdehyde
